Organism: Staphylococcus epidermidis (strain ATCC 12228 / FDA PCI 1200)

Member: Aminopyrimidine aminohydrolase, gene tenA (SE_1693), UniProt Q8CNK1, EC 3.5.99.2
  4-amino-5-aminomethyl-2-methylpyrimidine + H2O = 4-amino-5-hydroxymethyl-2-methylpyrimidine + NH4(+) [RHEA:31799]
  thiamine + H2O = 5-(2-hydroxyethyl)-4-methylthiazole + 4-amino-5-hydroxymethyl-2-methylpyrimidine + H(+) [RHEA:17509]
  Evidence for the pathway: by similarity
Member: Thiazole synthase, gene thiG (SE_2060), UniProt Q8CN30, EC 2.8.1.10
  [ThiS sulfur-carrier protein]-C-terminal-Gly-aminoethanethioate + 2-iminoacetate + 1-deoxy-D-xylulose 5-phosphate = [ThiS sulfur-carrier protein]-C-terminal Gly-Gly + 2-[(2R,5Z)-2-carboxy-4-methylthiazol-5(2H)-ylidene]ethyl phosphate + 2 H2O + H(+) [RHEA:26297]
  Location: Cytoplasm
  Evidence for the pathway: by sequence model
Member: Probable tRNA sulfurtransferase, gene thiI (SE_1391), UniProt Q8CNW7, EC 2.8.1.4
  [ThiI sulfur-carrier protein]-S-sulfanyl-L-cysteine + a uridine in tRNA + 2 reduced [2Fe-2S]-[ferredoxin] + ATP + H(+) = [ThiI sulfur-carrier protein]-L-cysteine + a 4-thiouridine in tRNA + 2 oxidized [2Fe-2S]-[ferredoxin] + AMP + diphosphate [RHEA:24176]
  [ThiS sulfur-carrier protein]-C-terminal Gly-Gly-AMP + S-sulfanyl-L-cysteinyl-[cysteine desulfurase] + AH2 = [ThiS sulfur-carrier protein]-C-terminal-Gly-aminoethanethioate + L-cysteinyl-[cysteine desulfurase] + A + AMP + 2 H(+) [RHEA:43340]
  Location: Cytoplasm
  Evidence for the pathway: by sequence model

Sub-pathway: 4-methyl-5-(2-phosphoethyl)-thiazole from 5-(2-hydroxyethyl)-4-methylthiazole
Step 1 of 1: Hydroxyethylthiazole kinase, gene thiM (SE_1691), UniProt Q8CRN9, EC 2.7.1.50
  5-(2-hydroxyethyl)-4-methylthiazole + ATP = 4-methyl-5-(2-phosphooxyethyl)-thiazole + ADP + H(+) [RHEA:24212]
  Cofactors: Mg(2+)
  Function: Catalyzes the phosphorylation of the hydroxyl group of 4-methyl-5-beta-hydroxyethylthiazole (THZ).
  Evidence for the pathway: by sequence model

Sub-pathway: thiamine phosphate from 4-amino-2-methyl-5-diphosphomethylpyrimidine and 4-methyl-5-(2-phosphoethyl)-thiazole
Step 1 of 1: Thiamine-phosphate synthase, gene thiE (SE_1690), UniProt Q8CNK2, EC 2.5.1.3
  2-[(2R,5Z)-2-carboxy-4-methylthiazol-5(2H)-ylidene]ethyl phosphate + 4-amino-2-methyl-5-(diphosphooxymethyl)pyrimidine + 2 H(+) = thiamine phosphate + CO2 + diphosphate [RHEA:47844]
  2-(2-carboxy-4-methylthiazol-5-yl)ethyl phosphate + 4-amino-2-methyl-5-(diphosphooxymethyl)pyrimidine + 2 H(+) = thiamine phosphate + CO2 + diphosphate [RHEA:47848]
  4-methyl-5-(2-phosphooxyethyl)-thiazole + 4-amino-2-methyl-5-(diphosphooxymethyl)pyrimidine + H(+) = thiamine phosphate + diphosphate [RHEA:22328]
  Cofactors: Mg(2+)
  Function: Condenses 4-methyl-5-(beta-hydroxyethyl)thiazole monophosphate (THZ-P) and 2-methyl-4-amino-5-hydroxymethyl pyrimidine pyrophosphate (HMP-PP) to form thiamine monophosphate (TMP).
  Evidence for the pathway: by sequence model

Pathway: thiamine diphosphate biosynthesis (cofactor biosynthesis) in Staphylococcus epidermidis (strain ATCC 12228 / FDA PCI 1200).
